MNXR185839: reaction in the MetaNetX namespace

Reaction: D-cystine + H(+) + Red-Thioredoxin = 2 D-cysteine + Ox-Thioredoxin
Mass and charge balanced.

The same reaction in each source database:
- ModelSEED rxn44631: D-cystine + Red-Thioredoxin = 2 D-Cysteine + Ox-Thioredoxin
